3-keto-L-gulonate-6-phosphate (cpd10596) in ModelSEED biochemistry

formula C6H8O10P, charge -3, mass 272.0; SMILES O=C([O-])[C@@H](O)C(=O)[C@H](O)[C@@H](O)COP(=O)([O-])[O-]; InChIKey BDUIIKXSXFDPEC-LWKDLAHASA-K

Synonyms: 3-Dehydro-L-gulonate 6-phosphate; 3-dehydro-L-gulonate 6-phosphate; 3-dehydro-L-gulonate-6-phosphate; 3-keto-L-gulonate 6-P; 3-keto-L-gulonate 6-phosphate; 6-O-phosphonato-L-xylo-hex-3-ulosonate

KEGG C14899; MetaCyc CPD-2343; ChEBI 58774; BiGG 3dhgulnp

Formed in:
- L-Ascorbate => 3-keto-L-gulonate-6-phosphate (rxn04929)
- ATP + 3-Dehydro-L-gulonate <=> ADP + H+ + 3-keto-L-gulonate-6-phosphate (rxn04930, EC 2.7.1.53)
- H2O + L-Ascorbate 6-phosphate <=> 3-keto-L-gulonate-6-phosphate (rxn07492, EC 3.1.1.-)
- H2O + L-ascorbate 6-phosphate <=> 3-keto-L-gulonate-6-phosphate (rxn49849)
Consumed in:
- H+ + 3-keto-L-gulonate-6-phosphate => CO2 + L-Xylulose 5-phosphate (rxn04928, EC 4.1.1.85)